GMP biosynthesis in Xylella fastidiosa (strain 9a5c)

Class: Purine metabolism

Sub-pathway: GMP from XMP (L-Gln route)
Step 1 of 1: GMP synthase [glutamine-hydrolyzing], gene guaA (XF_2429), UniProt Q9PAR6, EC 6.3.5.2
  XMP + L-glutamine + ATP + H2O = GMP + L-glutamate + AMP + diphosphate + 2 H(+) [RHEA:11680]
